cardiac protection against ros

Organism: Homo sapiens
Source: BioCarta (as imported by the Pathway Interaction Database) flumazenilpathway

Steps (the source gives no order; links and order are inferred where one step's product is used by another):

Step 1
Inputs: ROS
Outputs: ROS {active}
Takes place in: peroxisome
Enzyme or catalyst: flumazenil (jan/usp)
Where:
  ROS {active} = ROS
Leads to: step 2

Step 2
Inputs: ROS {active}
Outputs: hydrogen peroxide
Takes place in: peroxisome
Enzyme or catalyst: SOD
Where:
  SOD = any of superoxide dismutase 2 (SOD2), superoxide dismutase 1 (SOD1), superoxide dismutase 3 (SOD3)
Leads to: step 4, step 3

Step 3
Inputs: PKC-epsilon (PRKCE)
Outputs: PKC-epsilon (PRKCE) {active}
Enzyme or catalyst: hydrogen peroxide [peroxisome]
Leads to: step 7

Step 4
Inputs: hydrogen peroxide
Outputs: water (jp14)
Takes place in: peroxisome
Enzyme or catalyst: gsh peroxidase (GPX1)

Step 5: Transport
Inputs: allitridum [extracellular region]
Outputs: allitridum
Leads to: step 6

Step 6
Inputs: PKC-epsilon (PRKCE)
Outputs: PKC-epsilon (PRKCE) {active}
Enzyme or catalyst: allitridum
Leads to: step 7

Step 7: Transport
Inputs: k+
Outputs: k+ [cytoplasm]
Enzyme or catalyst: PKC-epsilon (PRKCE) {active}

Step 8: Transport
Inputs: GHB [extracellular region]
Outputs: GHB [cytoplasm]
Leads to: step 9

Step 9
Inputs: GABA receptor + GHB [cytoplasm]
Outputs: GHB/GABA receptor
Where:
  GABA receptor = complex of GABA A receptor alpha 1 (GABRA1), GABA A Receptor alpha 6 (GABRA6), GABA A Receptor alpha 2 (GABRA2), GABA A Receptor alpha 3 (GABRA3), GABA A Receptor alpha 5 (GABRA5), GABA A Receptor alpha 4 (GABRA4)
  GHB/GABA receptor = complex of GHB, GABA A Receptor alpha 2 (GABRA2), GABA A Receptor alpha 6 (GABRA6), GABA A receptor alpha 1 (GABRA1), GABA A Receptor alpha 5 (GABRA5), GABA A Receptor alpha 3 (GABRA3), GABA A Receptor alpha 4 (GABRA4)
Leads to: step 10

Step 10: Transport
Inputs: k+
Outputs: k+ [cytoplasm]
Inhibited by: GHB/GABA receptor

Step 11: Transport
Inputs: k+
Outputs: k+ [cytoplasm]
Inhibited by: atp

Step 12: Transport
Inputs: k+
Outputs: k+ [cytoplasm]
Enzyme or catalyst: K+ channel openers
Where:
  K+ channel openers = any of hyperstat (tn), pinacidil, niccorandil, aprilkalim, (-)-cromakalim

Step 13
Inputs: PKC-epsilon (PRKCE)
Outputs: PKC-epsilon (PRKCE) {inactive}
Enzyme or catalyst: GO6976

Step 14
Inputs: PKC-epsilon (PRKCE)
Outputs: PKC-epsilon (PRKCE) {inactive}
Enzyme or catalyst: Chelerythrin

Genes (11): GABRA1, GABRA2, GABRA3, GABRA4, GABRA5, GABRA6, GPX1, PRKCE, SOD1, SOD2, SOD3